Enzyme: Enterobacter ribonuclease
EC 4.6.1.21
Class: Lyases > Phosphorus-oxygen lyases > Phosphorus-oxygen lyases (only sub-subclass identified to date)
Systematic name: [RNA]-adenosine-cytidine 5'-hydroxy-adenosoine ribonucleotide-3'-[RNA fragment]-lyase (cyclicizing; [RNA fragment]-3'-cytidine-2',3'-cyclophosphate-forming and hydrolysing)

## Reaction
* RNA containing adenosine-cytidine + H2O = an [RNA fragment]-3'-cytidine-3'-phosphate + a 5'-a hydroxy-adenosine -3'-[RNA fragment] (overall reaction)
* (1a) RNA containing adenosine-cytidine = an [RNA fragment]-3'-cytidine-2',3'-cyclophosphate + a 5'-a hydroxy-adenosine -3'-[RNA fragment]
* (1b) an [RNA fragment]-3'-cytidine-2',3'-cyclophosphate + H2O = an [RNA fragment]-3'-cytidine-3'-phosphate

## Substrates
* RNA containing adenosine-cytidine; H2O; [RNA fragment]-3'-cytidine-2',3'-cyclophosphate

## Products
* [RNA fragment]-3'-cytidine-3'-phosphate; 5'-a hydroxy-adenosine -3'-[RNA fragment]; [RNA fragment]-3'-cytidine-2',3'-cyclophosphate

## Comment
* Preference for cleavage at Cp-A bonds. Homopolymers of A, U or G are not hydrolysed. CpG bonds are hydrolysed less well and there is no detectable hydrolysis between two purines or two pyrimidines. The enzyme catalyses a two-stage endonucleolytic cleavage. The first reaction produces 5'-hydroxy-phosphooligonucletides and 3'-phosphooligonucleotides ending a with 2',3'-cyclic phosphodiester, which are released from the enzyme. The enzyme then hydrolyses these cyclic compounds in a second reaction that takes place only when all the susceptible 3',5'-phosphodiester bonds have been cyclised. The second reaction is a reversal of the first reaction using the hydroxyl group of water instead of the 5'-hydroxyl group of ribose. The overall process is that of a phosphorus-oxygen lyase followed by hydrolysis to form the 3'-nucleotides.

## Orthologs
* ribonuclease I (enterobacter ribonuclease) (rna, K01169): E. coli rna

## History
* EC 4.6.1.21 created 1978 as EC 3.1.27.6, modified 1981, transferred 2018 to 4.6.1.21

## References
* Levy CC and Goldman P. Residue specificity of a ribonuclease which hydrolyzes polycytidylic acid. J Biol Chem 245:3257-62 (1970) PMID:5432809
* Marotta CA et al. Preferred sites of digestion of a ribonuclease from Enterobacter sp. in the sequence analysis of Bacillus stearothermophilus 5S ribonucleic acid. Biochemistry 12:2901-4 (1973) PMID:4719125
